Relations of Homo sapiens PCDH9 in Comparative Toxicogenomics Database, through Pathway Commons
Pathway Commons computed the links between genes from records about chemicals. Many just mean that two genes share a chemical or a treatment in the cited papers.

PCDH9 has its expression controlled by NOG [PMID 27188386]; PPARA [PMID 19710929]; TGFB1 [PMID 30165855].
PCDH9 is affected by 15-acetyldeoxynivalenol [PMID 23792671]; 17beta-estradiol [PMID 20660070, 22574217, 30165855]; 2-palmitoylglycerol [PMID 37199045]; Aflatoxin B2 alpha [PMID 30157460]; Arsenic [PMID 25304211]; CGP 52608 [PMID 28238834]; N(alpha)-methyl-L-tryptophan [PMID 31054353]; N-methyl-4-phenylpyridinium [PMID 24810058]; aflatoxin B1 [PMID 22100608, 27153756, 30157460]; all-trans-retinoic acid [PMID 21934132, 23724009]; benzo[a]pyrene [PMID 27901495, 30157460]; benzo[a]pyrene diol epoxide I [PMID 20382639]; benzo[e]pyrene [PMID 30157460]; bis(2-ethylhexyl) phthalate [PMID 31163220]; bisphenol A [PMID 25181051, 32156529, 36232920]; butanal [PMID 26079696]; cisplatin [PMID 27392435]; copper(II) oxide [PMID 22077320]; crocidolite asbestos [PMID 18687144, 29523930]; cyclosporin A [PMID 20106945, 27989131]; dioxygen [PMID 26516004]; dorsomorphin [PMID 27188386]; doxorubicin [PMID 29803840]; entinostat [PMID 27188386]; formaldehyde [PMID 20655997].
PCDH9 is affected by ketoconazole [PMID 36621641]; mercury dibromide [PMID 26272509]; methapyrilene [PMID 30157460]; methylisothiazolinone [PMID 31629900]; methylmercury chloride [PMID 23179753, 28001369]; nickel atom [PMID 25583101]; pentanal [PMID 26079696]; permethrin [PMID 37047231]; phenylmercury acetate [PMID 26272509, 27188386]; pirinixic acid [PMID 19710929]; progesterone [PMID 20660070]; silicon dioxide [PMID 22300531, 25895662]; sodium arsenite [PMID 28589171]; tert-butyl hydroperoxide [PMID 15336504]; trichostatin A [PMID 24935251, 26272509, 27188386]; urethane [PMID 28818685]; valproic acid [PMID 23179753, 24383497, 24935251, 25979313, 26272509, 27188386 and 2 more]; vorinostat [PMID 26272509].
PCDH9 is in a complex with RORA.